Crepenynate (cpd04503) in ModelSEED biochemistry

formula C18H29O2, charge -1, mass 277.0; SMILES CCCCCC#CC/C=C\CCCCCCCC(=O)[O-]; InChIKey SAOSKFBYQJLQOS-KTKRTIGZSA-M

Synonyms: (9Z)-Octadec-9-en-12-ynoate; (9Z)-octadec-9-en-12-ynoate; (Z)-9-Octadecen-12-ynoic acid; (Z)-9-octadecen-12-ynoate; (Z)-9-octadecen-12-ynoic acid; Crepenynic acid; cis-9-octadecen-12-ynoate; crepenynic acid

KEGG C07289; MetaCyc CREPENYNATE; ChEBI 14030

Formed in:
- O2 + Linoleate + AH2 <=> H2O + Crepenynate + A (rxn06955, EC 1.14.99.33)
- O2 + H+ + Linoleate + NADH-P-OR-NOP <=> 2 H2O + Crepenynate + NAD-P-OR-NOP (rxn17135, EC 1.14.99.33)
- NADPH + O2 + H+ + Linoleate => 2 H2O + NADP + Crepenynate (rxn35631, EC 1.14.99.33)
- NADH + O2 + H+ + Linoleate => 2 H2O + NAD + Crepenynate (rxn35632, EC 1.14.99.33)
- O2 + 2 H+ + Linoleate + Donor-H2 <=> 2 H2O + Crepenynate + Sulfur-Acceptors (rxn49549)